CG10253, CG10253 gene product from transcript CG10253-RB (Drosophila melanogaster)
============================================================

Lipid-related gene in the LIPID MAPS Proteome Database (LMP008810). Gene ID 36669. UniProt Q9V778.

Synonyms: dAGPS; Dmel\CG10253
Alternate names: CG10253; CG10253-PA; CG10253-PB; CG10253-PC; CG10253-PD
Map Location: 51D3-51D3
EC Number: 2.5.1.26
Catalytic Activity: 1-acyl-glycerone 3-phosphate + a long-chain alcohol = an alkyl-glycerone 3-phosphate + a long-chain acid anion.
Cofactor: Name=FAD; Xref=ChEBI:CHEBI:57692; Evidence={ECO:0000250};
Function: Catalyzes the exchange of an acyl for a long-chain alkyl group and the formation of the ether bond in the biosynthesis of ether phospholipids. {ECO:0000250}.
Pathway: Glycerolipid metabolism; ether lipid biosynthesis.
Similarity: Belongs to the FAD-binding oxidoreductase/transferase type 4 family. {ECO:0000305}.
Similarity: Contains 1 FAD-binding PCMH-type domain. {ECO:0000255 PROSITE-ProRule:PRU00718}.
Subcellular Location: Peroxisome {ECO:0000250}.
Subunit: Homodimer. {ECO:0000250}.
KEGG pathways: Ether lipid metabolism; Peroxisome
Reactome pathways: Plasmalogen biosynthesis
GO function: alkylglycerone-phosphate synthase activity (ISS); FAD binding (ISS); UDP-N-acetylmuramate dehydrogenase activity (IEA)
GO process: ether lipid biosynthetic process (ISS)
GO component: peroxisome (IDA)
Domains: Alkyldihydroxyacetonephosphate synthase; CO dehydrogenase flavoprotein-like, FAD-binding, subdomain 2; FAD linked oxidase, N-terminal; FAD-binding, type 2; FAD-binding, type 2, subdomain 1; FAD-linked oxidase, C-terminal; FAD-linked oxidase-like, C-terminal